Candidate Homo sapiens genes, from OCR of the figure and alias matching: TSC1, GSK3B, BCL2A1, CCND1, BCL2, STAT3, TYK2

Caption: FGFR-dependent cell signaling in the development of drug resistance. Many drugs show reduced efficacy over time. Recent studies have linked this phenomenon to activation of FGFR and disruption of its downstream signaling including mutations of individual signaling proteins, impaired signal transduction and cross-talks between different cascades. The mode of action of PI3K/AKT in the development of chemoresistance is mainly based on the upregulation of pro-survival genes such as Bcl2-A1 or Bcl-xL by activation of IKKβ or inactivation of GSK3β and further nuclear translocation of NFκB or Nrf2, respectively. Another mechanism is inhibition of TSC1/2 affecting protein synthesis. Activation of ERK kinases in MAPK pathway appears to be crucial in the acquisition of drug resistance, as it leads to increased expression of proteins associated with cell cycle progression (e.g., cyclin D1) and apoptosis control (e.g., Mcl-1). Another signaling pathway STAT, in particular STAT3, can directly affect the tumor microenvironment through increased hyaluronan (HA) synthesis, as well as the regulation of apoptosis through Mcl-1 or Bcl-xL. Finally, the PLCγ/PKC pathway is often complicit in other signaling cascades and is also able to directly activate multidrug resistant proteins such as P-gp.
Paper: FGF/FGFR-Dependent Molecular Mechanisms Underlying Anti-Cancer Drug Resistance. Jakub Szymczyk, et al. Cancers (Basel). 2021 Nov;13(22):5796. PMC8616288, F2
Pathway figure: FGF/FGFR-Dependent Molecular Mechanisms Underlying Anti-Cancer Drug Resistance
